taurine(in) + H(+)(in) = taurine(out) + H(+)(out)
Rhea reaction RHEA:76259

Left side:
- taurine [taurine zwitterion] (inside): CHEBI:507393; formula C2H7NO3S, charge 0; SMILES [NH3+]CCS(=O)(=O)[O-]
- H(+) [hydron] (inside): CHEBI:15378; formula H, charge 1; SMILES [H+]
Right side:
- taurine [taurine zwitterion] (outside): CHEBI:507393; formula C2H7NO3S, charge 0; SMILES [NH3+]CCS(=O)(=O)[O-]
- H(+) [hydron] (outside): CHEBI:15378; formula H, charge 1; SMILES [H+]
Reaction SMILES (left to right): [NH3+]CCS(=O)(=O)[O-].[H+]>>[NH3+]CCS(=O)(=O)[O-].[H+]
Status: approved, transport across a membrane, chemically balanced.

Literature: PMID:19074966
